Organism: Neisseria gonorrhoeae (strain NCCP11945)

Sub-pathway: malonyl-CoA from acetyl-CoA
Step 1 of 1: Acetyl-coenzyme A carboxylase carboxyl transferase subunit alpha, gene accA (NGK_0989), UniProt B4RLH9, EC 2.1.3.15
  N(6)-carboxybiotinyl-L-lysyl-[protein] + acetyl-CoA = N(6)-biotinyl-L-lysyl-[protein] + malonyl-CoA [RHEA:54728]
  Location: Cytoplasm
  Function: Component of the acetyl coenzyme A carboxylase (ACC) complex. First, biotin carboxylase catalyzes the carboxylation of biotin on its carrier protein (BCCP) and then the CO(2) group is transferred by the carboxyltransferase to acetyl-CoA to form malonyl-CoA.
  Evidence for the pathway: by sequence model

Pathway: malonyl-CoA biosynthesis (lipid metabolism) in Neisseria gonorrhoeae (strain NCCP11945).
